Subunit: EYA1
Organism: Homo sapiens

Complexes listed under this subunit:
1. EYA1-SIX2 complex: EYA1, SIX2 [CORUM, hu.MAP2; PMID 11734542]